Text mining of the figure suggests these Homo sapiens genes: NIBAN2, JAK2, STAT3

Caption: Schematic diagram of the mechanism. NIBAN2 is highly expressed in gliomas and its levels are inversely correlated with the patient's prognosis. Mechanistically, NIBAN2 activates the JAK2–STAT3 signaling pathway, thereby upregulating the protein levels of c‐Myc, and HIF‐1α in the local hypoxic microenvironment of the tumor directly targets NIBAN2 and upregulates the protein expression level of NIBAN2
Paper: NIBAN2 Stimulates Glioma Growth by Regulating the JAK2/STAT3/c‐Myc Pathway. Zhi‐ming Chen, et al. Cancer Med. 2025 Sep;14(18). PMC12432436, F8
Pathway figure: HIF-1A upregulates NIBAN2 to promote glioma progression via the JAK2/STAT3/c-Myc signaling axis
